MON1-CCZ1B guanyl-nucleotide exchange factor complex, MON1B variant
Type: complex
Organism: Homo sapiens
Identifier: SIGNOR-C636
Members: RMC1, CCZ1B, MON1B

Curated causal relations that act on it:
CCZ1B (Vacuolar fusion protein CCZ1 homolog B) is a component of MON1-CCZ1B guanyl-nucleotide exchange factor complex, MON1B variant (complex).
  Evidence (PMID 33144569): We conclude that mammalian Mon1, Ccz1 and C18orf8 form a stable trimeric complex, the MCC complex, of which C18orf8 is a core component. The Mon1-Ccz1-C18orf8 complex is responsible for mammalian Rab7 activation. The trimeric Mon1-Ccz1-C18orf8 (MCC) complex therefore acts as an activating GEF for mammalian Rab7 and its role in late endosomal trafficking and LDL-cholesterol uptake can be specifically by-passed by a constitutively active Rab7 (Q67L) or by Rab7GAP depletion.

MON1B (Vacuolar fusion protein MON1 homolog B) is a component of MON1-CCZ1B guanyl-nucleotide exchange factor complex, MON1B variant (complex).
  Evidence (PMID 33144569): We conclude that mammalian Mon1, Ccz1 and C18orf8 form a stable trimeric complex, the MCC complex, of which C18orf8 is a core component. The Mon1-Ccz1-C18orf8 complex is responsible for mammalian Rab7 activation. The trimeric Mon1-Ccz1-C18orf8 (MCC) complex therefore acts as an activating GEF for mammalian Rab7 and its role in late endosomal trafficking and LDL-cholesterol uptake can be specifically by-passed by a constitutively active Rab7 (Q67L) or by Rab7GAP depletion.

RMC1 (Regulator of MON1-CCZ1 complex) is a component of MON1-CCZ1B guanyl-nucleotide exchange factor complex, MON1B variant (complex).
  Evidence (PMID 33144569): We conclude that mammalian Mon1, Ccz1 and C18orf8 form a stable trimeric complex, the MCC complex, of which C18orf8 is a core component. The Mon1-Ccz1-C18orf8 complex is responsible for mammalian Rab7 activation. The trimeric Mon1-Ccz1-C18orf8 (MCC) complex therefore acts as an activating GEF for mammalian Rab7 and its role in late endosomal trafficking and LDL-cholesterol uptake can be specifically by-passed by a constitutively active Rab7 (Q67L) or by Rab7GAP depletion.